Organism: Homo sapiens
Source: UbiBrowser, known E3 ligase substrates

Substrates (2):
- STAT1 (signal transducer and activator of transcription 1): PMID 20889505
- RELA (RELA proto-oncogene, NF-kB subunit): PMID 19052146

E3 family: SINGLE_OTHER
E3 ubiquitin ligase: PDLIM2 (PDZ and LIM domain 2)
